Causal activity model. Organism: Danio rerio.

1. activity of fat2 [mutant phenotype: PMID 42383708]
   is causally upstream of or within axonogenesis [mutant phenotype: PMID 42383708]

Gene products: fat2

Model: Axonogenesis enabled by fat2 Drer